Organism: Homo sapiens

Receptors in cell-cell communication lists:
NRP1 (Neuropilin-1): listed by Baccin 2019 (via LIANA), CellTalkDB, ConnectomeDB2025, EMBRACE (via LIANA), LRdb, NicheNet v2, OmniPath ligrecextra, Ramilowski 2015, connectomeDB2020, iTALK; secreted ligand; inferred from the human pair; literature supported; PMID 15456815, 27799363, 27439112
NRP1+PLXNA4: listed by CellChatDB (via LIANA), CellChatDB v2, Cellinker (via LIANA), LIANA consensus; SEMA3 signalling; secreted signaling; PMID 27533782
NRP2+PLXNA1: listed by CellChatDB (via LIANA), CellChatDB v2, Cellinker (via LIANA), LIANA consensus; SEMA3 signalling; secreted signaling; PMID 27533782
NRP2+PLXNA2: listed by CellChatDB (via LIANA), CellChatDB v2, Cellinker (via LIANA), LIANA consensus; SEMA3 signalling; secreted signaling; PMID 27533782
NRP2+PLXNA3: listed by CellChatDB (via LIANA), CellChatDB v2, Cellinker (via LIANA), LIANA consensus; SEMA3 signalling; secreted signaling; PMID 27533782
NRP2+PLXNA4: listed by CellChatDB (via LIANA), CellChatDB v2, Cellinker (via LIANA), LIANA consensus; SEMA3 signalling; secreted signaling; PMID 27533782
PLXND1 (Plexin-D1): listed by CellTalkDB, ConnectomeDB2025, LIANA consensus, NicheNet v2; inferred from the human pair; PMID 31163177, 26243191, 27799363
NRP1+PLXNA1: listed by CellChatDB (via LIANA), CellChatDB v2, LIANA consensus; SEMA3 signalling; secreted signaling; PMID 27533782
NRP1+PLXNA2: listed by CellChatDB (via LIANA), CellChatDB v2, LIANA consensus; SEMA3 signalling; secreted signaling; PMID 27533782
NRP1+PLXNA3: listed by CellChatDB (via LIANA), CellChatDB v2, LIANA consensus; SEMA3 signalling; secreted signaling; PMID 27533782
NRP2 (Neuropilin-2): listed by ConnectomeDB2025, NicheNet v2; inferred from the human pair; PMID 15456815
PLXNA1 (Plexin-A1): listed by NicheNet v2
PLXNA2 (Plexin-A2): listed by NicheNet v2
PLXNA3 (Plexin-A3): listed by NicheNet v2
PLXNA4 (Plexin-A4): listed by NicheNet v2
PLXNB3 (Plexin-B3): listed by ConnectomeDB2025; inferred from the human pair; PMID 38628398

Ligand: SEMA3D
Protein name: Semaphorin-3D